MIR3184 (Homo sapiens): relations recorded in Comparative Toxicogenomics Database

MIR3184 is affected by bisphenol A [PMID 31601247].